One subsystem of iJR904, a genome-scale metabolic model of Escherichia coli str. K-12 substr. MG1655: 3 reactions and 3 genes.

- Dihydroxyacetone phosphate => Methylglyoxal + Phosphate in the cytosol. Methylglyoxal synthase (EC 4.2.3.3), encoded by mgsA.
- Reduced glutathione + Methylglyoxal => (R)-S-Lactoylglutathione in the cytosol. Lactoylglutathione lyase (EC 4.4.1.5), encoded by gloA.
- H2O + (R)-S-Lactoylglutathione => Reduced glutathione + H+ + D-Lactate in the cytosol. Hydroxyacylglutathione hydrolase (EC 3.1.2.6), encoded by gloB.

Genes: gloB, gloA, mgsA

Subsystem: Methylglyoxal Metabolism